One subsystem of Imam2011_RhodobacterSphaeroides_MetabolicNetwork (BioModels MODEL1106220000), a genome-scale metabolic model of Cereibacter sphaeroides: 24 reactions and 21 genes.

reaction | equation | compartment | EC | gene rule | PMID
glycerol kinase | ATP + Glycerol <=> ADP + sn-Glycerol3-phosphate + H | cytosol | - | RSP_2662 | -
glycerol-3-phosphate dehydrogenase | sn-Glycerol3-phosphate + FAD <=> Glyceronephosphate + FADH2 | cytosol | - | RSP_2670 or RSP_1510 | -
putative glycerol-3-phosphate acyltransferase PlsX | sn-Glycerol3-phosphate + Acyl-CoA <=> 1-Acyl-sn-glycerol3-phosphate + CoA | cytosol | - | RSP_2613 or RSP_1004 | -
phospholipid/glycerol acyltransferase | Phosphatidate + CoA <=> 1-Acyl-sn-glycerol3-phosphate + Acyl-CoA | cytosol | - | RSP_0735 or RSP_3827 | -
CDP-diacylglycerol--glycerol-3-phosphate 3-phosphatidyltransferase | CDP-diacylglycerol + sn-Glycerol3-phosphate <=> CMP + Phosphatidylglycerophosphate + H | cytosol | - | RSP_1073 | -
putative phosphatidylglycerophosphatase A | Phosphatidylglycerophosphate + H2O => Phosphatidylglycerol + Orthophosphate | cytosol | - | RSP_2834 | -
Cardiolipin synthase | Phosphatidylglycerol + CDP-diacylglycerol + H <=> Cardiolipin + CMP | cytosol | - | RSP_0473 | -
S-adenosylmethionine-diacylglycerol 3-amino-3-carboxypropyl transferase | 1,2-Diacyl-sn-glycerol + S-Adenosyl-L-methionine <=> Diacylglycerylhomoserine + 5'-Methylthioadenosine | cytosol | - | RSP_0856 | -
S-adenosylmethionine-diacylgycerolhomoserine-N-methlytransferase | Diacylglycerylhomoserine + 3 S-Adenosyl-L-methionine <=> Diacylglyceryl-N,N,N-trimethylhomoserine + 3 S-Adenosyl-L-homocysteine | cytosol | - | RSP_0857 | -
phosphatidylethanolamine N-methyltransferase / phosphatidyl-N-methylethanolamine N-methyltransferase | S-Adenosyl-L-methionine + Phosphatidylethanolamine <=> S-Adenosyl-L-homocysteine + Phosphatidyl-N-methylethanolamine | cytosol | - | RSP_0721 | -
phosphatidylethanolamine N-methyltransferase / phosphatidyl-N-methylethanolamine N-methyltransferase | S-Adenosyl-L-methionine + Phosphatidyl-N-methylethanolamine <=> S-Adenosyl-L-homocysteine + Phosphatidyl-N-dimethylethanolamine | cytosol | - | RSP_0721 | -
phosphatidylethanolamine N-methyltransferase / phosphatidyl-N-methylethanolamine N-methyltransferase | S-Adenosyl-L-methionine + Phosphatidyl-N-dimethylethanolamine <=> S-Adenosyl-L-homocysteine + Phosphatidylcholine | cytosol | - | RSP_0721 | -
phospholipase D/transphosphatidylase | Phosphatidylcholine + H2O <=> Phosphatidate + Choline + H | cytosol | - | RSP_0113 | -
putative choline kinase | ATP + Choline <=> ADP + Cholinephosphate | cytosol | - | RSP_1457 | -
CDP-diacylglycerol-choline O-phosphatidyltransferase | CDP-diacylglycerol + Choline <=> CMP + Phosphatidylcholine + H | cytosol | - | RSP_0565 | -
phosphatidate cytidylyltransferase | CTP + Phosphatidate + H <=> Diphosphate + CDP-diacylglycerol | cytosol | - | RSP_2708 | -
CDP-alcohol phosphatidyltransferase | CDP-diacylglycerol + L-Serine <=> CMP + Phosphatidylserine + H | cytosol | - | RSP_0720 | -
phosphatidylserine decarboxylase | Phosphatidylserine + H => Phosphatidylethanolamine + CO2 | cytosol | - | RSP_0719 | -
phospholipase D/transphosphatidylase | Phosphatidylethanolamine + H2O => Phosphatidate + Ethanolamine + H | cytosol | - | RSP_0113 | -
diacylglycerol kinase | ATP + 1,2-Diacyl-sn-glycerol <=> ADP + Phosphatidate + H | cytosol | - | RSP_3087 | -
RXN1323 | ATP + Hexadecanoicacid + CoA => Diphosphate + AMP + Acyl-CoA | cytosol | - | RSP_1041 | -
RXN1349 | ATP + Octadecanoicacid + CoA => Diphosphate + AMP + Acyl-CoA | cytosol | - | RSP_1041 | -
RXN1350 | ATP + (9Z)-Hexadecenoicacid + CoA => Diphosphate + AMP + Acyl-CoA | cytosol | - | RSP_1041 | -
RXN1351 | ATP + (11E)-Octadecenoicacid + CoA => Diphosphate + AMP + Acyl-CoA | cytosol | - | RSP_1041 | -

Genes: RSP_2662, RSP_2670, RSP_1510, RSP_2613, RSP_1004, RSP_0721, RSP_0720, RSP_1073, RSP_0856, RSP_0857, RSP_2708, RSP_0719, RSP_2834, RSP_0735, RSP_3827, RSP_3087, RSP_0113, RSP_1457, RSP_0565, RSP_1041, RSP_0473

Subsystem: Glycerophospholipid metabolism